RASGRP1: innate immunity interactions
Curated in InnateDB. Organism: Homo sapiens.

- RASGRP1 physically interacts with DGKZ (physical interaction). anti tag coimmunoprecipitation, kidney cell line, PMID 11257115; coimmunoprecipitation, glioblastoma cell, PMID 11257115